iCHOv1: VALINE, LEUCINE, AND ISOLEUCINE METABOLISM
Organism: Cricetulus griseus
37 reactions and 38 genes.

- H2O + L-Isoleucine + O2 -> (S)-3-Methyl-2-oxopentanoate + Hydrogen peroxide + Ammonium in the cytosol. L-Isoleucine oxidase (EC 1.4.3.2), no gene assigned. KEGG R02197; MetaNetX MNXR100818.
- 2-Oxoglutarate + L-Isoleucine <-> (S)-3-Methyl-2-oxopentanoate + L-Glutamate in the cytosol. Isoleucine transaminase (EC 2.6.1.42), encoded by Bcat1. Rhea 24803, 24802; KEGG R02199; MetaNetX MNXR96228.
- 2-Oxoglutarate + L-Leucine <-> 4-Methyl-2-oxopentanoate + L-Glutamate in the cytosol. Leucine transaminase (EC 2.6.1.42, 2.6.1.6, 2.6.1.67), encoded by Bcat1. Rhea 18323, 18324; KEGG R01090; MetaNetX MNXR96229.
- 4-Methyl-2-oxopentanoate + O2 -> Beta-hydroxy-beta-methylbutyrate + CO2 in the cytosol. RE1266 (EC 1.13.11), no gene assigned. MetaNetX MNXR103504.
- (R)-2-hydroxy-4-methylpentanoate + Nicotinamide adenine dinucleotide <-> 4-Methyl-2-oxopentanoate + H+ + Nicotinamide adenine dinucleotide - reduced in the cytosol. RE2292 (EC 1.1.1.345), no gene assigned. MetaNetX MNXR103647.
- 2-Oxoglutarate + L-Valine <-> 3-Methyl-2-oxobutanoate + L-Glutamate in the cytosol. Valine transaminase (EC 2.6.1.42, 2.6.1.6), encoded by Bcat1. Rhea 24813, 24816; KEGG R01214; MetaNetX MNXR96230.
- H+ + (S)-Methylmalonyl-CoA -> CO2 + Propanoyl-CoA in the peroxisome/glyoxysome. Methylmalonyl-CoA decarboxylase, peroxisomal (EC 4.1.1.9, 4.1.1.41), encoded by Mlycd. Rhea 21398, 21397; KEGG R00923; MetaNetX MNXR101656.
- S-(2-Methylpropanoyl)-dihydrolipoamide + Coenzyme A <-> Dihydrolipoamide + Isobutyryl-CoA in the mitochondria. Dihydrolipoyllysine-residue (2-methylpropanoyl)transferase, Isobutyryl-CoA forming (EC 2.3.1.168), no gene assigned. MetaNetX MNXR97451.
- Flavin adenine dinucleotide oxidized + Isobutyryl-CoA -> 2-Methylprop-2-enoyl-CoA + Flavin adenine dinucleotide reduced in the mitochondria. 2-methylacyl-coa dehydrogenase, 2-Methylprop-2-enoyl-CoA forming (EC 1.3.99.3), encoded by Acad8 or Acadsb. Rhea 31102, 44180; MetaNetX MNXR95319.
- 2-Methylprop-2-enoyl-CoA + H2O <-> (S)-3-Hydroxyisobutyryl-CoA in the mitochondria. Enoyl-coa hydratase, 3-Hydroxyisobutyryl-CoA forming (EC 4.2.1.17), encoded by Echs1 or (Hadha and Hadhb) or Ehhadh. Rhea 31178, 31177; KEGG R04224; MetaNetX MNXR138263.
- (S)-3-Hydroxyisobutyryl-CoA + H2O -> 3-Hydroxy-2-methylpropanoate + Coenzyme A + H+ in the mitochondria. 3-hydroxyisobutyryl-CoA hydrolase, mitochondrial (EC 3.1.2.4), encoded by Hibch. MetaNetX MNXR137943.
- 3-Hydroxy-2-methylpropanoate + Nicotinamide adenine dinucleotide <-> 2-Methyl-3-oxopropanoate + H+ + Nicotinamide adenine dinucleotide - reduced in the mitochondria. 3-hydroxyisobutyrate dehydrogenase, mitochondrial (EC 1.1.1.31), encoded by Hibadh. Rhea 17684, 17681; KEGG R02047; MetaNetX MNXR100634.
- 2-Methyl-3-oxopropanoate + L-Glutamate <-> L-3-Amino-isobutanoate + 2-Oxoglutarate in the mitochondria. L-3-aminoisobutyrate transaminase, mitochondrial (EC 2.6.1.40), encoded by Abat. MetaNetX MNXR94851.
- 2-Oxoglutarate + L-Isoleucine <-> (S)-3-Methyl-2-oxopentanoate + L-Glutamate in the mitochondria. Isoleucine transaminase  mitochondrial (EC 2.6.1.42), encoded by Bcat2. Rhea 24803, 24802; KEGG R02199; MetaNetX MNXR96228.
- (S)-3-Methyl-2-oxopentanoate + Coenzyme A + Nicotinamide adenine dinucleotide -> 2-Methylbutanoyl-CoA + CO2 + Nicotinamide adenine dinucleotide - reduced in the mitochondria. 2-oxoisovalerate dehydrogenase (acylating; 3-methyl-2-oxopentanoate), mitochondrial (EC 1.2.1.25), encoded by (LOC100759869 and Bckdhb and Bckdha and Dld) or (Bckdha and Bckdhb and LOC100759869 and LOC100774281). Rhea 30907, 30908; MetaNetX MNXR102174.
- 2-Methylbutanoyl-CoA + Flavin adenine dinucleotide oxidized -> Trans-2-Methylbut-2-enoyl-CoA + Flavin adenine dinucleotide reduced in the mitochondria. 2-methylacyl-coa dehydrogenase, trans-2-Methylbut-2-enoyl-CoA forming (EC 1.3.99.3), encoded by Acadsb or Acads or Acadm. Rhea 43780, 43781; MetaNetX MNXR95306.
- Trans-2-Methylbut-2-enoyl-CoA + H2O <-> (S)-3-Hydroxy-2-methylbutyryl-CoA in the mitochondria. Enoyl-coa hydratase, 3-Hydroxy-2-methylbutyryl-CoA forming (EC 4.2.1.17), encoded by Echs1 or (Hadha and Hadhb) or Ehhadh. Rhea 31120, 31122; KEGG R04204; MetaNetX MNXR97894.
- (S)-3-Hydroxy-2-methylbutyryl-CoA + Nicotinamide adenine dinucleotide <-> 2-Methyl-3-acetoacetyl-CoA + H+ + Nicotinamide adenine dinucleotide - reduced in the mitochondria. (2S,3S)-3-hydroxy-2-methylbutanoyl-CoA:NAD+ oxidoreductase (EC 1.1.1.35, 1.1.1.178), encoded by Hsd17b10. Rhea 13281, 13284; KEGG R04203; MetaNetX MNXR100550.
- 2-Methyl-3-acetoacetyl-CoA + Coenzyme A <-> Acetyl-CoA + Propanoyl-CoA in the mitochondria. Acetyl-CoA C-acyltransferase (EC 2.3.1.9, 2.3.1.16), encoded by Acat1. Rhea 30719, 30720; KEGG R00927; MetaNetX MNXR95195.
- ATP + Bicarbonate + Propanoyl-CoA -> ADP + H+ + (S)-Methylmalonyl-CoA + Phosphate in the mitochondria. Propionyl-CoA carboxylase, mitochondrial (EC 6.4.1.3), encoded by Pccb and Pcca. Rhea 23721, 23723; KEGG R01859; MetaNetX MNXR103100.
- H+ + (S)-Methylmalonyl-CoA -> CO2 + Propanoyl-CoA in the mitochondria. Methylmalonyl-CoA decarboxylase, mitochondrial (EC 4.1.1.9, 4.1.1.41), encoded by Mlycd. Rhea 21398, 21397; KEGG R00923; MetaNetX MNXR101656.
- (R)-Methylmalonyl-CoA <-> (S)-Methylmalonyl-CoA in the mitochondria. Methylmalonyl-CoA epimerase/racemase (EC 5.1.99.1), encoded by Mcee. Rhea 20556, 20555; KEGG R02765; MetaNetX MNXR101657.
- H2O + (S)-Methylmalonyl-CoA -> Methylmalonate + Coenzyme A + H+ in the mitochondria. (S)-Methylmalonyl-CoA hydrolase Propanoate metabolism EC:3.1.2.17, no gene assigned. Rhea 17348, 17346; KEGG R02764; MetaNetX MNXR105351.
- 2-Methyl-3-oxopropanoate + H2O + Nicotinamide adenine dinucleotide <-> Methylmalonate + 2 H+ + Nicotinamide adenine dinucleotide - reduced in the mitochondria. (S)-Methylmalonate semialdehyde:NAD+ oxidoreductase Valine, leucine and isoleucine degradation EC:1.2.1.3, encoded by Aldh7a1 or Aldh2 or LOC100757658 or Aldh9a1 or Aldh1b1. MetaNetX MNXR105358.
- Trans-2-Methylbut-2-enoyl-CoA + ATP + Bicarbonate <-> 2-methylglutaconyl-CoA + ADP + H+ + Phosphate in the mitochondria. RE2453, encoded by Mccc2 or Mccc1. MetaNetX MNXR103680.
- 2-methylglutaconyl-CoA + H2O <-> 2-methylglutaconic acid + Coenzyme A + H+ in the mitochondria. RE2454, encoded by Mccc2 or Mccc1. MetaNetX MNXR103681.
- 2-Oxoglutarate + L-Leucine <-> 4-Methyl-2-oxopentanoate + L-Glutamate in the mitochondria. Leucine transaminase  mitochondrial (EC 2.6.1.42, 2.6.1.6, 2.6.1.67), encoded by Bcat2. Rhea 18323, 18324; KEGG R01090; MetaNetX MNXR96229.
- 4-Methyl-2-oxopentanoate + Coenzyme A + Nicotinamide adenine dinucleotide -> CO2 + Isovaleryl-CoA + Nicotinamide adenine dinucleotide - reduced in the mitochondria. 2-oxoisovalerate dehydrogenase (acylating; 4-methyl-2-oxopentaoate), mitochondrial (EC 1.2.1.25), encoded by (LOC100759869 and Bckdhb and Bckdha and Dld) or (Bckdha and Bckdhb and LOC100759869 and LOC100774281). Rhea 25179, 25180; KEGG R01651; MetaNetX MNXR102172.
- Flavin adenine dinucleotide oxidized + Isovaleryl-CoA -> 3-Methylbut-2-enoyl-CoA + Flavin adenine dinucleotide reduced in the mitochondria. Isovaleryl-coa dehydrogenase (EC 1.3.99.10, 1.3.8.7, 1.3.8.4), encoded by Ivd or Acadm. Rhea 12277, 31063; KEGG R04095; MetaNetX MNXR95318.
- 3-Methylbut-2-enoyl-CoA + ATP + Bicarbonate <-> 3-Methylglutaconyl-CoA + ADP + H+ + Phosphate in the mitochondria. Methylcrotonoyl-CoA carboxylase, mitochondrial (EC 6.4.1.4), encoded by Mccc1 and Mccc2. KEGG R04138; MetaNetX MNXR101411.
- 3-Methylglutaconyl-CoA + H2O <-> Hydroxymethylglutaryl CoA in the mitochondria. Methylglutaconyl-coa hydratase (EC 4.2.1.18), encoded by Auh. MetaNetX MNXR101513.
- 2-Oxoglutarate + L-Valine <-> 3-Methyl-2-oxobutanoate + L-Glutamate in the mitochondria. Valine transaminase  mitochondiral (EC 2.6.1.42, 2.6.1.6), encoded by Bcat2. Rhea 24813, 24816; KEGG R01214; MetaNetX MNXR96230.
- 3-Methyl-2-oxobutanoate + Coenzyme A + Nicotinamide adenine dinucleotide -> CO2 + Isobutyryl-CoA + Nicotinamide adenine dinucleotide - reduced in the mitochondria. 2-oxoisovalerate dehydrogenase (acylating; 3-methyl-2-oxobutanoate), mitochondrial (EC 1.2.1.25), encoded by (LOC100759869 and Bckdhb and Bckdha and Dld) or (Bckdha and Bckdhb and LOC100759869 and LOC100774281). Rhea 13997, 13999; KEGG R01210; MetaNetX MNXR102173.
- 2-Methyl-3-oxopropanoate + Coenzyme A + Nicotinamide adenine dinucleotide -> CO2 + Nicotinamide adenine dinucleotide - reduced + Propanoyl-CoA in the mitochondria. Methylmalonate-semialdehyde dehydrogenase (EC 1.2.1.27), encoded by Aldh6a1. KEGG R00922; MetaNetX MNXR101662.
- 2-Methyl-3-oxopropanoate + Coenzyme A + Nicotinamide adenine dinucleotide -> H+ + (R)-Methylmalonyl-CoA + Nicotinamide adenine dinucleotide - reduced in the mitochondria. Malonate-semialdehyde dehydrogenase (acetylating), mitochondrial (EC 1.2.1.18), no gene assigned. MetaNetX MNXR101668.
- (R)-Methylmalonyl-CoA <-> Succinyl-CoA in the mitochondria. Methylmalonyl-CoA mutase (EC 5.4.99.2), encoded by Mmut. Rhea 22891, 22888; KEGG R00833; MetaNetX MNXR101661.
- Acetoacetate + Succinyl-CoA <-> Acetoacetyl-CoA + Succinate in the mitochondria. 3-oxoacid CoA-transferase (EC 2.8.3.5), encoded by Oxct1 or LOC100771204 or LOC100772647. Rhea 25481, 25483; KEGG R00410; MetaNetX MNXR102148.

Genes: Abat, Acat1, Hibch, Acadsb, Acads, Acadm, Ivd, Acad8, Echs1, Hadha, Hadhb, Ehhadh, Hsd17b10, Hibadh, Bcat1, Bcat2, Mccc1, Mccc2, Mlycd, Auh, Mcee, Mmut, Aldh6a1, Oxct1, LOC100771204, LOC100772647, LOC100759869, Bckdhb, Bckdha, Dld, LOC100774281, Pccb, Pcca, Aldh7a1, Aldh2, LOC100757658, Aldh9a1, Aldh1b1